TRNA-queuosine biosynthesis in Helicobacter hepaticus (strain ATCC 51449 / 3B1)

Class: tRNA modification

Member: S-adenosylmethionine:tRNA ribosyltransferase-isomerase, gene queA (HH_1487), UniProt Q7VG37, EC 2.4.99.17
  7-aminomethyl-7-carbaguanosine(34) in tRNA + S-adenosyl-L-methionine = epoxyqueuosine(34) in tRNA + adenine + L-methionine + 2 H(+) [RHEA:32155]
  Location: Cytoplasm
  Evidence for the pathway: by sequence model
Member: Queuine tRNA-ribosyltransferase, gene tgt (HH_0841), UniProt Q7VHX2, EC 2.4.2.29
  7-aminomethyl-7-carbaguanine + guanosine(34) in tRNA = 7-aminomethyl-7-carbaguanosine(34) in tRNA + guanine [RHEA:24104]
  Cofactors: Zn(2+)
  Evidence for the pathway: by sequence model
